MNXR193644: reaction in the MetaNetX namespace

Reaction: UDP + alpha-Neu5Ac-(2->3)-[alpha-D-Gal-(1->2)]-beta-D-Glc-(1->3)-alpha-D-GlcNAc-PP-Und + H(+) = UDP-alpha-D-galactose + alpha-Neu5Ac-(2->3)-beta-D-Glc-(1->3)-alpha-D-GlcNAc-PP-Und
Mass and charge balanced.
EC numbers: 2.4.1

The same reaction in each source database:
- MetaCyc RXN-22084: UDP-alpha-D-galactose + alpha-Neu5Ac-(2->3)-beta-D-Glc-(1->3)-alpha-D-GlcNAc-PP-Und => UDP + alpha-Neu5Ac-(2->3)-[alpha-D-Gal-(1->2)]-beta-D-Glc-(1->3)-alpha-D-GlcNAc-PP-Und + H+
